Caption: TGF-β signaling pathway. TGF-β ligand is secreted as a latent precursor protein, bound to LAP. Activation of TGF-β involves cleavage of LAP from the ligand, which then binds to the type II receptor, and drives hetero-tetramerization with the type I receptor. The canonical signaling pathway involves phosphorylation of R-Smads (mainly Smad2 and Smad3) by activated TβRI. Phosphorylated R-Smads form a complex with the Co-Smad (Smad4), which translocates into the nucleus to bind gene promoters and activate expression of target genes. There are several non-canonical (non-Smad) signaling pathways, whereby TGF-β signals through the TGF-β receptors to activate TGF-β activated kinase 1 (Tak1), Ras and PI3K as well as other pathways.
Paper: Complexities of TGF-β Targeted Cancer Therapy. Erin C. Connolly, et al. Int J Biol Sci. 2012;8(7):964-978. PMC3399319, F1
Pathway figure: TGFB signaling pathway
